PCP1 (SGD:S000003333)
GO-CAM causal activity model. Organism: Saccharomyces cerevisiae S288C.

Annotated activities:
- PCP1 acts in protein maturation [PMID 12417197]
- PCP1 acts in regulation of mitochondrion organization [PMID 12707284]
- PCP1 has serine-type endopeptidase activity [PMID 12774122]
Other statements:
- PCP1 (located in mitochondrial inner membrane) [PMID 12774122]